Rho guanine nucleotide exchange factor 12 (gene ARHGEF12, UniProt Q9NZN5, HMDBP11507, locus 11q23.3); also called Leukemia-associated RhoGEF

Organism: Homo sapiens
Location: Cytoplasm (Probable); Membrane (Probable)
General function: Involved in Rho guanyl-nucleotide exchange factor activity
Specific function: May play a role in the regulation of RhoA GTPase by guanine nucleotide-binding alpha-12 (GNA12) and alpha-13 (GNA13). Acts as guanine nucleotide exchange factor (GEF) for RhoA GTPase and may act as GTPase-activating protein (GAP) for GNA12 and GNA13
Domains: PDZ (PF00595), RGS-like (PF09128), RhoGEF (PF00621)

Associated metabolites:
Guanosine triphosphate; Guanosine diphosphate; Guanosine monophosphate

Gene Ontology:
Component: cell part; intracellular part; cytoplasm; intracellular
Function: rho guanyl-nucleotide exchange factor activity; ras guanyl-nucleotide exchange factor activity; small gtpase regulator activity; guanyl-nucleotide exchange factor activity; gtpase regulator activity; nucleoside-triphosphatase regulator activity; enzyme regulator activity; binding; protein binding
Process: regulation of rho protein signal transduction; regulation of ras protein signal transduction; biological regulation; regulation of small gtpase mediated signal transduction; regulation of signal transduction; regulation of cell communication; signaling pathway; regulation of biological process; regulation of cellular process; intracellular signaling pathway; signaling

References:
PMID 15489334, PMID 18669648, PMID 19690332, PMID 18088087, PMID 19413330, PMID 17525332, PMID 18220336, PMID 9205841, PMID 12372594, PMID 12183458, PMID 10681437, PMID 11094164, PMID 11724822